A mathematical model

Component concentrations
  values: HCO3_int = 0 mM, HCO3_ext = 0 mM, Cl_int = 1 mM, Cl_ext = 1 mM
  d(HCO3_int)/dtime = 0
  d(HCO3_ext)/dtime = 0
  d(Cl_int)/dtime = 1
  d(Cl_ext)/dtime = 1

This is Weinstein_2000_AE1 (CellML model).

Publication: PMID 10894785

This is the CellML description of the Weinstein 2000 quantitative model of AE1 (Cl/HCO3 exchanger)
renal ion transport kidney medullary collecting duct